MANDELONITRILE (cpd27435) in ModelSEED biochemistry

formula C8H7NO, charge 0, mass 133.0; SMILES N#CC(O)c1ccccc1; InChIKey NNICRUQPODTGRU-UHFFFAOYSA-N

Synonyms: alpha-hydroxybenzeneacetonitrile; hydroxy(phenyl)acetonitrile; mandelic acid nitrile; phenylglycolonitrile

MetaCyc MANDELONITRILE; ChEBI 16910

Formed in:
- H2O + (R)-Prunasin <=> beta-D-Glucose + MANDELONITRILE (rxn20628, EC 3.2.1.118)
- H2O + (R)-Vicianin <=> Vicianose + MANDELONITRILE (rxn27441, EC 3.2.1.119)
- H2O + (R)-vicianin <=> Vicianose + MANDELONITRILE (rxn48877)
- H2O + (R)-Prunasin <=> D-Glucose + MANDELONITRILE (rxn49069)